ModelSEED model template for archaea, version 6. Each reaction is followed by the functional roles that bring it into a model.

S-Adenosyl-L-methionine + 6-Demethylsterigmatocystin <=> S-Adenosyl-homocysteine + H+ + Sterigmatocystin (rxn02232; conditional)
S-Adenosyl-L-methionine + Sterigmatocystin <=> S-Adenosyl-homocysteine + H+ + O-Methylsterigmatocystin (rxn02231; conditional)

These steps belong to the pathway Aflatoxin biosynthesis.